PAFAH1B2: innate immunity interactions
Curated in InnateDB. Organism: Homo sapiens.

SNTA1 physically interacts with PAFAH1B2 (physical interaction). peptide array, PMID 15123239